A KEGG ortholog group

Functional classification
KEGG Orthology (KO) > Brite Hierarchies > Protein families: genetic information processing > Membrane trafficking
KEGG Orthology (KO) > Brite Hierarchies > Protein families: signaling and cellular processes > Cilium and associated proteins
Membrane trafficking > Protein recycling > Others > Others
Cilium and associated proteins > Primary cilia and associated proteins > Other primary cilia associated proteins

The ortholog described above: serologically defined colon cancer antigen 3
KEGG ortholog K22938
Symbol: SDCCAG3, ENTR1

Genes in model organisms
Homo sapiens (human): ENTR1
Mus musculus (house mouse): Entr1
Drosophila melanogaster (fruit fly): l(3)04053
Rattus norvegicus (rat): Entr1l1, Entr1l2, Entr1, Entr1l3
Danio rerio (zebrafish): entr1

References
McGough IJ et al. Identification of molecular heterogeneity in SNX27-retromer-mediated endosome-to-plasma-membrane recycling. J Cell Sci 127:4940-53 (2014) PMID:25278552
